Possible Homo sapiens genes, matched automatically to the figure's text: MTOR, IL11RA, SOCS3

Caption: IL-11 signalling pathway. Upon the formation of the hexameric complex, the tyrosine phosphorylation of gp130 triggers the activation of three intracellular pathways: JAK/STAT, RAS/ERK, and PI3K/AKT/mTOR.
Paper: Interleukin 11 (IL-11): Role(s) in Breast Cancer Bone Metastases. Paola Maroni, et al. Biomedicines. 2021 Jun;9(6):659. PMC8228851, F1
Pathway figure: Interleukin 11 (IL-11): Role(s) in Breast Cancer Bone Metastases
